Organism: Ehrlichia ruminantium (Cowdria ruminantium)

Member: Glycerol-3-phosphate dehydrogenase [NAD(P)+], gene gpsA, UniProt Q93FR9, EC 1.1.1.94
  dihydroxyacetone phosphate + NADH + H(+) => sn-glycerol 3-phosphate + NAD(+) [RHEA:11092]
  dihydroxyacetone phosphate + NADPH + H(+) => sn-glycerol 3-phosphate + NADP(+) [RHEA:11096]
  Location: Cytoplasm
  Function: Catalyzes the reduction of the glycolytic intermediate dihydroxyacetone phosphate (DHAP) to sn-glycerol 3-phosphate (G3P), the key precursor for phospholipid synthesis.
  Evidence for the pathway: by sequence model

Pathway: glycerophospholipid metabolism (membrane lipid metabolism) in Ehrlichia ruminantium (Cowdria ruminantium).
